Curated chemical-gene interactions, Comparative Toxicogenomics Database
Organism: Gallus gallus

Effects on cell and tissue processes:
- [Thiram affects glucosamine metabolic process] which results in decreased abundance of the compound, in Heart (PMID 36288636)

Compound: Acetylglucosamine (MeSH D000117)
